MNXR122061: reaction in the MetaNetX namespace

Reaction: a reduced two electron carrier (MNXM36) + cannabichromenate (MNXM8365) = cannabigerolate (MNXM7146) + Acceptor (MNXM8975)
Not balanced or not checked.
EC numbers: 1.21.99; 1.21.99.-

The same reaction in each source database:
- MetaCyc RXN-7856: cannabigerolate + an oxidized electron carrier => cannabichromenate + a reduced two electron carrier
- ModelSEED rxn44382: Acceptor + CBGA = 5-hydroxy-2-methyl-2-(4-methylpent-3-enyl)-7-pentyl-chromene-6-carboxylic acid + Donor-H2
